# probable short-chain dehydrogenase (PA3957)

Organism: Pseudomonas aeruginosa PAO1
Location: Cytoplasmic
General function: metabolic process
Specific function: oxidoreductase activity